Triple-negative breast cancer: understanding Wnt signaling in drug resistance
Triple-negative breast cancer: understanding Wnt signaling in drug resistance. Parnaz Merikhian, et al. Cancer Cell Int. 2021;21:419. PMC8353874, F1

An overview of the Wnt signaling pathway. a In the absence of Wnt ligands (Wnt-Off state), β-catenin is released from the cytomembrane, sequestered in a destructive protein complex, that is composed of adenomatous polyposis coli (APC), the scaffolding protein axin, casein kinase 1 (CK1), and glycogen synthase kinase 3β (GSK-3β). The Dkks, WIF, and SFRPs act as antagonists. The phosphorylations by CK1 and GSK-3β recruit β-propeller domain of the E3 ubiquitin ligase (β TrCP) and subsequently cause the β catenin proteasomal degradation and transcriptional repression of Wnt target genes. b Canonical Wnt/β-catenin signaling is activated by binding of Wnt ligands (Wnt-On state) to a receptor complex composed of FZD and LRP 5/6. The recruitment of phosphorylated DVL to FZD inhibits the APC/CK1/GSK-3β destruction complex and blockade of β-catenin by GSK-3β. Accumulated β-catenin in the cytoplasm translocate into the nucleus, where it regulates target gene expression with the Tcf/Lef family of transcription factors. c In Wnt planar cell polarity (Wnt-PCP) signaling, Wnt binds multiple receptors including FZD and co-receptors ROR and Ryk. This activates Rho-A and RAK1/Cdc42, which activate ROCK and JNK (c-Jun N-terminal kinase), respectively, leading to actin cytoskeleton rearrangement and cell polarity through AP-1. d In ON-state non-canonical Wnt/Ca2+ signaling pathway, the binding of Wnt promotes FZD-mediated activation of G proteins and Ryk and initiates the release of Ca2+ from intracellular stores and activation of Ca2+-dependent effector molecules. Several Ca2+-sensitive targets, i.e., PKC, CamKII, and calcineurin, have been identified as downstream of the Wnt/Ca2+ pathway

Candidate Homo sapiens genes, from OCR of the figure and alias matching: CTNNB1, LRP6, LRP5, CDC42, GSK3B, APC, AN, DAAM1, RHOA, CD44, EGFR, CCND1
